Aminocarb
KEGG compound C11071
Also called: Matacil

## Properties
Formula: C11H16N2O2
Exact mass: 208.1212
Mol weight: 208.2569

## Classification
Pesticides > Obsolete pesticides > Insecticides > Carbamate insecticide

## Cross-references
CAS: 2032-59-9
PubChem: 13253
ChEBI: 2653
NIKKAJI: J55.517G
